(2R,3S)-2,3-dimethylmalate hydro-lyase (dimethylmaleate-forming)
KEGG reaction R03069

Equation
2,3-Dimethylmaleate + H2O <=> (2R,3S)-2,3-Dimethylmalate

Compounds
H2O (C00001, H2O)
2,3-Dimethylmaleate (C00922, C6H8O4)
(2R,3S)-2,3-Dimethylmalate (C03652, C6H10O5)

Substrate-product pairs
2,3-Dimethylmaleate / (2R,3S)-2,3-Dimethylmalate (RC00843)

Pathways
Nicotinate and nicotinamide metabolism (map00760)
Microbial metabolism in diverse environments (map01120)

Enzymes
dimethylmaleate hydratase (EC 4.2.1.85)

Orthologs
dimethylmaleate hydratase large subunit (dmdA, K20452)
dimethylmaleate hydratase small subunit (dmdB, K20453)

Cross-references
RHEA: 20256

References
Alhapel A et al. Molecular and functional analysis of nicotinate catabolism in Eubacterium barkeri. Proc Natl Acad Sci U S A 103:12341-6 (2006) PMID:16894175
